MNXR122633: reaction in the MetaNetX namespace

Reaction: 2''-O-alpha-L-rhamnosylisoorietin (MNXM101533) + dTDP (MNXM152) = dTDP-beta-L-rhamnose (MNXM1106112) + isoorientin (MNXM736532)
Mass and charge balanced.
Compounds:
- 2''-O-alpha-L-rhamnosylisoorietin (MNXM101533; chebi:70203), C27H30O15, charge 0, SMILES C[C@@H]1O[C@@H](O[C@@H]2[C@@H](O)[C@H](O)[C@@H](CO)O[C@H]2C2=C(O)C=C3OC(C4=CC(O)=C(O)C=C4)=CC(=O)C3=C2O)[C@H](O)[C@H](O)[C@H]1O
- dTDP (MNXM152; chebi:58369), C10H13N2O11P2, charge -3, SMILES CC1=CN([C@H]2C[C@H](O)[C@@H](COP(=O)([O-])OP(=O)([O-])[O-])O2)C(=O)NC1=O
- dTDP-beta-L-rhamnose (MNXM1106112; chebi:57510), C16H24N2O15P2, charge -2, SMILES CC1=CN([C@H]2C[C@H](O)[C@@H](COP(=O)([O-])OP(=O)([O-])O[C@H]3O[C@@H](C)[C@H](O)[C@@H](O)[C@H]3O)O2)C(=O)NC1=O
- isoorientin (MNXM736532; chebi:58333), C21H19O11, charge -1, SMILES O=C1C=C(C2=CC(O)=C(O)C=C2)OC2=CC([O-])=C([C@@H]3O[C@H](CO)[C@@H](O)[C@H](O)[C@H]3O)C(O)=C12
EC numbers: 2.4.1

The same reaction in each source database:
- MetaCyc RXN-9082: dTDP-beta-L-rhamnose + isoorientin => alpha-L-rhamnosylisoorientin + dTDP + H+
